Organism: Homo sapiens
Source: PhosphoSitePlus regulatory sites

Modified sites with a known effect (21):
- S35 phosphorylation: QALPREQsPPPPLQT | function: protein stabilization | PMID 24239349
- S92 phosphorylation: LLIDPNCsGHSPRTA | function: protein stabilization | PMID 24239349
- S95 phosphorylation: DPNCSGHsPRTARHA | function: protein stabilization | PMID 24239349
- S109 phosphorylation: APAVRKFsPDLKLLK | function: protein stabilization | PMID 24239349
- S123 phosphorylation: KDVKISVsFTESCRS | function: protein stabilization | PMID 24239349
- T125 phosphorylation: VKISVSFtESCRSKD | function: protein stabilization | PMID 24239349
- S153 phosphorylation: AECGLLLsPVSGDVH | process: DNA repair, inhibited | PMID 28380355
- K259 sumoylation: EEGLCAPkKRRTEEK | function: intracellular localization | process: carcinogenesis, inhibited; cell growth, inhibited | PMID 27436753
- Y267 phosphorylation: KRRTEEKyGGDSDHP | function: molecular association, regulation; protein stabilization | other binding: RNA (disrupted) | note: stimulates pri-miR-34c processing | PMID 24239349; 26126715
- S271 phosphorylation: EEKYGGDsDHPSDGE | function: protein stabilization | PMID 24239349
- S275 phosphorylation: GGDSDHPsDGETSVQ | function: protein stabilization | PMID 24239349
- T279 phosphorylation: DHPSDGEtSVQPMMT | function: protein stabilization | PMID 24239349
- S280 phosphorylation: HPSDGETsVQPMMTK | function: protein stabilization | PMID 24239349
- T371 phosphorylation: REQSSDLtPSGDVSP | function: protein stabilization | PMID 24239349
- S373 phosphorylation: QSSDLTPsGDVSPVK | function: protein stabilization | PMID 24239349
- S377 phosphorylation: LTPSGDVsPVKPLSR | function: protein stabilization | PMID 24239349
- S383 phosphorylation: VSPVKPLsRSAELEF | function: protein stabilization | PMID 24239349
- S397 phosphorylation: FPLDEPDsMGADPGP | function: protein stabilization | PMID 24239349
- S434 phosphorylation: VEVCKDEsVDLEEFR | function: protein stabilization | PMID 24239349
- S493 phosphorylation: NQKLITLsVQDAPTK | function: protein stabilization | PMID 24239349
- S677 phosphorylation: RVGKQLAsQKILQLL | domain dsrm | function: protein stabilization; molecular association, regulation; ubiquitination; intracellular localization | process: DNA repair, induced | protein binding: USP51 (induced) | note: induces deubiquitination of itself and promotes histone ubiquitination | PMID 34188037

Protein: DGCR8 (DGCR8 microprocessor complex subunit)
Protein type: Nucleolus; RNA processing; RNA-binding
UniProt: Q8WYQ5
